D-carnitinyl-CoA (cpd15439) in ModelSEED biochemistry

formula C28H46N8O18P3S, charge -3, mass 908.0; SMILES CC(C)(COP(=O)([O-])OP(=O)([O-])OC[C@H]1O[C@@H](n2cnc3c(N)ncnc32)[C@H](O)[C@@H]1OP(=O)([O-])[O-])[C@@H](O)C(=O)NCCC(=O)NCCSC(=O)C[C@H](O)C[N+](C)(C)C; InChIKey BBRISSLDTUHWKG-ZORKKWTOSA-K

Synonyms: (S)-carnitinyl-CoA; D-carnitinyl-CoA(3-)

MetaCyc D-CARNITINYL-COA; ChEBI 62047; BiGG crnDcoa

Formed in:
- Carnitinyl-CoA <=> D-carnitinyl-CoA (rxn08256, EC 5.-.-.-)
- ATP + CoA + D-Carnitine <=> ADP + Phosphate + D-carnitinyl-CoA (rxn08260)
Consumed in:
- H2O + D-carnitinyl-CoA => CoA + H+ + D-Carnitine (rxn19447, EC 6.3.2.-)